Creatinine
Felis catus, Comparative Toxicogenomics Database, MeSH D003404

Effects on cell and tissue processes:
- [[Fatty Acids, Unsaturated co-treated with High Fructose Corn Syrup] affects creatinine metabolic process] which results in increased abundance of Creatinine, in Serum (PMID 22144172)
